A mathematical model (Drosophila melanogaster)

Compartments: default (size 1e-15); CYTOPLASM (size 1e-15) GO:0005737; NUCLEUS (size 1e-15) GO:0005634

Species
- EmptySet [default]: initial 0; fixed. boundaryCondition changed from default (i.e. false) to true, because EmptySet acts as a reactant. Nicolas Le Novere
- PER mRNA [CYTOPLASM]: symbol M; initial 0.1; CHEBI:33699; KEGG C00046. Initial condition changed from amount to concentration as per article. Bruce Shapiro
- unphosphorylated PER [CYTOPLASM]: symbol P0; initial 0.25; UniProt P07663 per. Initial condition changed from amount to concentration as per article. Bruce Shapiro
- monophosphorylated PER [CYTOPLASM]: symbol P1; initial 0.25; UniProt P07663 per. Initial condition changed from amount to concentration as per article. Bruce Shapiro
- biphosphorylated PER [CYTOPLASM]: symbol P2; initial 0.25; UniProt P07663 per. Initial condition changed from amount to concentration as per article. Bruce Shapiro
- nuclear PER [NUCLEUS]: symbol Pn; initial 0.25; UniProt P07663 per. Initial condition changed from amount to concentration as per article. Bruce Shapiro
- total PER [CYTOPLASM]: symbol Pt; initial 1; UniProt P07663 per. Initial condition changed from amount to concentration as per article. Bruce Shapiro initial concentration for Pt is not used becuase Pt is determined by an Assigment Rule

Reactions
1. transcription of PER: EmptySet [default] => PER mRNA [CYTOPLASM]
   modifier: nuclear PER [NUCLEUS] (lowers the rate)
   rate = default * Vs * KI^n / (KI^n + Pn^n)
   with Vs = 0.76, KI = 1, n = 4
   GO:0006355, GO:0009299
2. translation of PER: EmptySet [default] => unphosphorylated PER [CYTOPLASM]
   modifier: PER mRNA [CYTOPLASM] (raises the rate)
   rate = ks * M * default
   with ks = 0.38
   GO:0006412
3. first phosphorylation of PER: unphosphorylated PER [CYTOPLASM] => monophosphorylated PER [CYTOPLASM]
   rate = CYTOPLASM * V1 * P0 / (K1 + P0)
   with V1 = 3.2, K1 = 2
   EC 2.7.11.1, GO:0006468
4. removal of the first PER phosphate: monophosphorylated PER [CYTOPLASM] => unphosphorylated PER [CYTOPLASM]
   rate = CYTOPLASM * V2 * P1 / (K2 + P1)
   with V2 = 1.58, K2 = 2
   EC 3.1.3.16, GO:0006470
5. second phosphorylation of PER: monophosphorylated PER [CYTOPLASM] => biphosphorylated PER [CYTOPLASM]
   rate = CYTOPLASM * V3 * P1 / (K3 + P1)
   with V3 = 5, K3 = 2
   EC 2.7.11.1, GO:0006468
6. removal of the second PER phosphate: biphosphorylated PER [CYTOPLASM] => monophosphorylated PER [CYTOPLASM]
   rate = CYTOPLASM * V4 * P2 / (K4 + P2)
   with V4 = 2.5, K4 = 2
   EC 3.1.3.16, GO:0006470
7. translocation of PER to the nucleus: biphosphorylated PER [CYTOPLASM] => nuclear PER [NUCLEUS]
   rate = k1 * P2 * CYTOPLASM
   with k1 = 1.9
   GO:0006606
8. translocation of PER to the cytoplasm: nuclear PER [NUCLEUS] => biphosphorylated PER [CYTOPLASM]
   rate = k2 * Pn * compartment_0000004
   with k2 = 1.3
   GO:0006611
9. degradation of PER mRNA: PER mRNA [CYTOPLASM] => EmptySet [default]
   rate = Vm * M * CYTOPLASM / (Km + M)
   with Km = 0.5, Vm = 0.65
   GO:0006402
10. degradation of PER: biphosphorylated PER [CYTOPLASM] => EmptySet [default]
   rate = CYTOPLASM * Vd * P2 / (Kd + P2)
   with Vd = 0.95, Kd = 0.2
   GO:0006402

Rules and equations
- Pt = P0 + P1 + P2 + Pn

This is Goldbeter1995_CircClock (BioModels BIOMD0000000016).

Organism: Drosophila melanogaster
Publication: PMID 8587874
Annotated as: KEGG dme04710, GO:0042752

Publication: A model for circadian oscillations in the Drosophila period protein (PER). | Goldbeter A | Proceedings. Biological sciences , 9/ 1995 , Volume 261 , pages: 319-324 , PubMed ID: 8587874 | Faculté des Sciences, Université Libre de Bruxelles, Brussels, Belgium. | The mechanism of circadian oscillations in the period protein (PER) in Drosophila is investigated by means of a theoretical model. Taking into account recent experimental observations, the model for the circadian clock is based on multiple phosphorylation of PER and on the negative feedback exerted by PER on the transcription of the period (per) gene. This minimal biochemical model provides a molecular basis for circadian oscillations of the limit cycle type. During oscillations, the peak in per mRNA precedes by several hours the peak in total PER protein. The results support the view that multiple PER phosphorylation introduces times delays which strengthen the capability of negative feedback to produce oscillations. The analysis shows that the rhythm only occurs in a range bounded by two critical values of the maximum rate of PER degradation. A similar result is obtained with respect to the rate of PER transport into the nucleus. The results suggest a tentative explanation for the altered period of per mutants, in terms of variations in the rate of PER degradation.